Fig2a (Virtual Cell model, repository mjohn218/NIMBioS-Data)

cloned from 'CSHL 2012 Exercise 7' owned by user ion
cloned from 'CSH_2010_circadian_clock_ODEonly' owned by user les
cloned from 'CSH_2010_circadian_clock' owned by user boris
Minimal model of circadian clock, Vilar et al., PNAS (2002)

Compartments: EC; cell; PM

Species
- A [cell]: initial 100000
- B [cell]: initial 100000
- C [cell]: initial 0

Reactions
1. r0: B [cell] + A [cell] <=> C [cell]
   rate = (((Kf * B) * A) - (Kr * C))
   with Kf = 14.7638 s-1.uM-1, Kr = 0.0245165 s-1
   in cell

Parameters
common_delta_A = 1 s-1